CRTC1 (CREB regulated transcription coactivator 1)
Homo sapiens, TRRUST v2

Content: regulatory links found by sentence-based text mining and checked by hand

Activated targets (1):
- PPARGC1A (PPARG coactivator 1 alpha): PMID 10893434
